Hematopoietic progenitor cell differentiation enabled by smarca4a Drer
GO-CAM causal activity model. Organism: Danio rerio.

Steps, upstream to downstream:
1. activity of smarca4a [mutant phenotype: PMID 32738093]
   positively regulates (+) step 2 (cellular response to nitric oxide) [mutant phenotype: PMID 32738093]

2. cellular response to nitric oxide
   is causally upstream of or within step 3 (hematopoietic progenitor cell differentiation) [mutant phenotype: PMID 32738093]

3. hematopoietic progenitor cell differentiation
   occurs in: ventral wall of dorsal aorta [PMID 32738093]

Gene products: smarca4a